Caption: A simplified model showing the biosynthetic pathway of CA in plant cells. CA biosynthesis occurs in the TCA cycle in the mitochondria or via the Glyoxylate cycle in the glyoxysome. CA is exported to the cytosol where it can remain or be stored in the vacuole. Citric acid/Citrate, CA; oxaloacetate, OAA.
Paper: Citric Acid-Mediated Abiotic Stress Tolerance in Plants. Md. Tahjib-Ul-Arif, et al. Int J Mol Sci. 2021 Jul;22(13):7235. PMC8268203, F1
Pathway figure: Citric Acid-Mediated Abiotic Stress Tolerance in Plants
